a (7R,8R)-7,8-dihydroxy-C2-C8-saturated long-chain fatty acyl-[ACP] (cpd42454) in ModelSEED biochemistry

Formed in:
- O2 + Reduced flavodoxin + a (7S)-7-hydroxy-C2-C8-saturated long-chain fatty acyl-[ACP] <=> H2O + H+ + Oxidized flavodoxin + a (7R,8R)-7,8-dihydroxy-C2-C8-saturated long-chain fatty acyl-[ACP] (rxn53394)
Consumed in:
- O2 + Reduced flavodoxin + a (7R,8R)-7,8-dihydroxy-C2-C8-saturated long-chain fatty acyl-[ACP] <=> 2 H2O + H+ + RCHO + Oxidized flavodoxin + 7-Oxoheptanoyl-ACPs (rxn53395)